Pathway figure: Epimedokoreanin C, a prenylated flavonoid isolated from Epimedium koreanum, induces non-apoptotic cell death with the characteristics of methuosis in lung cancer cells
Paper: Epimedokoreanin C, a prenylated flavonoid isolated from Epimedium koreanum, induces non-apoptotic cell death with the characteristics of methuosis in lung cancer cells. Xiaoqing Liu, et al. Am J Cancer Res. 2021;11(7):3496-3514. PMC8332866, F9
Automatic matches of the figure's words to Homo sapiens gene names (unchecked): EEA1, ARF6, PIKFYVE

Caption: A possible pathway for EKC-induced methuosis suggested by the present studies: EKC caused abnormal macropinocytosis. In the presence of EKC, Rac1 was activated and resulted in the stimulation of macropinosome formation. At the same time, Arf6 was inactivated which impeded the process of endosome returning to the plasma membrane. The abnormal macropinocytosis underwent homotypic fusion and formed huge vacuoles. These vacuoles failed to fuse with lysosomes and were degraded, resulting in methuosis ultimately.
